Data on one enzyme class from the literature (BRENDA) (part 2 of 3)
Reaction: hydrolysis of 1,3-beta-D-galactosidic linkages in agarose, giving the octamer as the predominant product
Substrates and products in Microbulbifer sp.: agarose + H2O -> neoagarotetraose + neoagarohexaose (the purified enzyme is an endo-type beta-agarase able to hydrolyze the beta-1,4 glycosidic linkages of agarose, releasing neoagarotetraose and neoagarohexaose; product: major end products) [Jonnadula 2011]; alginate + H2O -> ? [Jonnadula 2011]; carboxymethyl cellulose + H2O -> ? [Jonnadula 2011]; carrageenan + H2O -> ? [Jonnadula 2011]; chitin + H2O -> ? [Jonnadula 2011]; xylan + H2O -> ? [Jonnadula 2011]
Metals and ions in Microbulbifer sp.: Ca2+ (123% activity at 500 mM) [Jonnadula 2011]; Mg2+ (112% activity at 500 mM) [Jonnadula 2011]; Na+ (145% activity at 500 mM) [Jonnadula 2011]
Inhibitors (-) in Microbulbifer sp.: Ba2+ (85% residual activity at 1 mM) [Jonnadula 2011]; Co2+ (complete inhibition at 1 mM) [Jonnadula 2011]; Cu2+ (complete inhibition at 1 mM) [Jonnadula 2011]; EDTA (46% residual activity at 1 mM) [Jonnadula 2011]; Fe2+ (complete inhibition at 1 mM) [Jonnadula 2011]; Hg2+ (complete inhibition at 1 mM) [Jonnadula 2011]; Na+ (60% residual activity at 1 mM, 72% residual activity at 10 mM, 91% residual activity at 100 mM, 83% residual activity at 1 M, complete inhibition at 3 M) [Jonnadula 2011]; Zn2+ (complete inhibition at 1 mM) [Jonnadula 2011]
Specific activity in Microbulbifer sp.: 0.04 µmol/min/mg (culture supernatant, at pH 7.0 and 30°C) [Jonnadula 2011]; 4.22 µmol/min/mg (after 103.5fold purification, at pH 7.0 and 30°C) [Jonnadula 2011]
Localisation in Microbulbifer sp.: extracellular [Jonnadula 2011]
Subunits in Microbulbifer sp.: x * 59000, SDS-PAGE [Jonnadula 2011]
Molecular weight in Microbulbifer sp.: 59000 Da (x * 59000, SDS-PAGE) [Jonnadula 2011]
pH optimum in Microbulbifer sp.: 7 [Jonnadula 2011]
pH range in Microbulbifer sp.: 6-8 [Jonnadula 2011]
Temperature optimum in Microbulbifer sp.: 50 °C [Jonnadula 2011]
Temperature range in Microbulbifer sp.: 40-60 °C [Jonnadula 2011]
Thermal stability in Microbulbifer sp.: 50-70 °C (the agarase retains 62% of its activity after incubating at 50°C for 30 min. Further, 45% of the agarase activity is still retained at 60°C. The agarase activity is completely abolished at 70°C) [Jonnadula 2011]
Purification in Microbulbifer sp.: ultrafiltration, DEAE-Sepharose column chromatography, and Sephacryl S-300HR gel filtration [Jonnadula 2011]
Natural substrates and products in Microbulbifer sp. Q7: agarose + H2O -> neoagarohexaose + neoagarotetraose + D-galactose [Su 2017]
Metals and ions in Microbulbifer sp. Q7: Na+ (116.46% activity at 5 mM) [Su 2017]
Activators (+) in Microbulbifer sp. Q7: 2-mercaptoethanol (141.05% activity at 0.5% (v/v)) [Su 2017]; dithiothreitol (103.44% activity at 5 mM) [Su 2017]; not influenced by Triton X-100 [Su 2017]
Inhibitors (-) in Microbulbifer sp. Q7: Ca2+ (96.78% residual activity at 5 mM) [Su 2017]; Cu2+ (6.2% residual activity at 5 mM) [Su 2017]; EDTA (86.47% residual activity at 5 mM) [Su 2017]; Fe3+ (34.65% residual activity at 5 mM) [Su 2017]; K+ (97.26% residual activity at 5 mM) [Su 2017]; Li+ (92% residual activity at 5 mM) [Su 2017]; Mg2+ (76.92% residual activity at 5 mM) [Su 2017]; not inhibited by urea and SDS [Su 2017]; Tween-80 (89.72% residual activity at 0.5% (v/v)) [Su 2017]; Zn2+ (14.97% residual activity at 5 mM) [Su 2017]
Localisation in Microbulbifer sp. Q7: extracellular [Su 2017]
Subunits in Microbulbifer sp. Q7: x * 65000, SDS-PAGE [Su 2017]
pH optimum in Microbulbifer sp. Q7: 6 [Su 2017]
pH range in Microbulbifer sp. Q7: 4-10 (more than 70% activity between pH 4.0 and 10.0) [Su 2017]
Temperature optimum in Microbulbifer sp. Q7: 40 °C [Su 2017]
Temperature range in Microbulbifer sp. Q7: 35-50 °C (more than 50% activity between 35 and 50°C) [Su 2017]
pH stability in Microbulbifer sp. Q7: 6-9 (the enzyme is stable between pH 6.0 and pH 9.0 for 1 h) [Su 2017]
Thermal stability in Microbulbifer sp. Q7: 37-45 °C (the enzyme retains 90.12% activity at 37°C after 2 h, more than 55% activity at 40 and 42°C after 1 h, and 36.16% activity at 45°C after 1 h) [Su 2017]
Cloning in Microbulbifer sp. Q7: expressed in Escherichia coli BL21(DE3) cells [Su 2017]
Purification in Microbulbifer sp. Q7: Ni Sepharose column chromatography [Su 2017]
Natural substrates and products in Microbulbifer sp. BN3: agar + H2O -> neoagarobiose + neoagarotetraose [Li 2018]; Gracilaria lemaneiformis + H2O -> neoagarobiose + neoagarotetraose [Li 2018]
Metals and ions in Microbulbifer sp. BN3: K+ (115% activity at 2 mM) [Li 2018]; Mg2+ (107% activity at 2 mM) [Li 2018]; Na+ (112% activity at 2 mM) [Li 2018]
Inhibitors (-) in Microbulbifer sp. BN3: Ca2+ (89% residual activity at 2 mM) [Li 2018]; EDTA (92% residual activity at 2 mM) [Li 2018]; Fe2+ (77% residual activity at 2 mM) [Li 2018]; Mn2+ (70% residual activity at 2 mM) [Li 2018]; SDS (91% residual activity at 2 mM) [Li 2018]; Zn2+ (81% residual activity at 2 mM) [Li 2018]
Specific activity in Microbulbifer sp. BN3: 1237 µmol/min/mg (crude enzyme, at pH 6.0 and 50°C) [Li 2018]; 6447 µmol/min/mg (after 5.21fold purification, at pH 6.0 and 50°C) [Li 2018]
Localisation in Microbulbifer sp. BN3: extracellular [Li 2018]
Subunits in Microbulbifer sp. BN3: x * 34000, SDS-PAGE [Li 2018]; x * 34300, calculated from amino acid sequence [Li 2018]
pH optimum in Microbulbifer sp. BN3: 6 [Li 2018]
pH range in Microbulbifer sp. BN3: 4-8 (within the range of pH 4.0 to 8.0, the enzyme shows over 60% activity) [Li 2018]
Temperature optimum in Microbulbifer sp. BN3: 50 °C [Li 2018]
Temperature range in Microbulbifer sp. BN3: 50-70 °C (at 60 °C, the enzyme activity is 75% of the maximum activity at 50°C, and enzyme activity declines sharply at 70°C) [Li 2018]
pI in Microbulbifer sp. BN3: 5 (calculated from amino acid sequence) [Li 2018]
pH stability in Microbulbifer sp. BN3: 4-9 (the enzyme is stable between pH 4.0-9.0 and retains over 70% activity after 1 h incubation at pH 6.0 and 50 °C) [Li 2018]
Thermal stability in Microbulbifer sp. BN3: 30-50 °C (the enzyme is very stable after 30 min incubation at 30-50°C. At 60°C, the enzyme retains 40% activity) [Li 2018]
Cloning in Microbulbifer sp. BN3: expressed in Pichia pastoris strain GS115 [Li 2018]
Purification in Microbulbifer sp. BN3: ammonium sulfate precipitation and HiTrap DEAE column chromatography [Li 2018]
Substrates and products in Agarivorans sp.: agarose + H2O -> neoagarotetraose + neoagarohexaose (the recombinant enzyme hydrolyzes the beta-1,4-glycosidic linkages of agarose; product: main products) [Long 2010]; the enzyme cannot cleave neoagarohexaose and shorter oligomers [Long 2010]
Metals and ions in Agarivorans sp.: Mn2+ (116% activity at 1 mM) [Long 2010]; no significant activation or inhibition is observed by metal ions Na+, K+, Ca2+, and Fe3+ [Long 2010]
Activators (+) in Agarivorans sp.: beta-mercaptoethanol (123% activity at 10 mM) [Long 2010]; DL-dithiothreitol (121% activity at 10 mM) [Long 2010]
Inhibitors (-) in Agarivorans sp.: 5,5'-dithiobis-(2-nitrobenzoic acid) (69% residual activity at 1 mM) [Long 2010]; Cu2+ (69% residual activity at 1 mM) [Long 2010]; EDTA (69% residual activity at 10 mM) [Long 2010]; Mg2+ (65% residual activity at 1 mM) [Long 2010]; no significant activation or inhibition is observed urea [Long 2010]; SDS (53% residual activity at 10 mM) [Long 2010]
Subunits in Agarivorans sp.: x * 47200, SDS-PAGE [Long 2010]; x * 51200, calculated from amino acid sequence [Long 2010]
Molecular weight in Agarivorans sp.: 47200 Da (x * 47200, SDS-PAGE) [Long 2010]; 51200 Da (x * 51200, calculated from amino acid sequence) [Long 2010]
pH optimum in Agarivorans sp.: 7 [Long 2010]
Temperature optimum in Agarivorans sp.: 40 °C [Long 2010]
pI in Agarivorans sp.: 4.6 (calculated from amino acid sequence) [Long 2010]
pH stability in Agarivorans sp.: 3-11 (the enzyme still retains more than 95% activity after incubation at pH 3.0-11.0 for 1 h) [Long 2010]
Thermal stability in Agarivorans sp.: 20-80 °C (100% activity between 20 and40°C, about 50% activity at 50°C, about 10% activity between 60-80°C (after incubation for 1 h)) [Long 2010]
Cloning in Agarivorans sp.: the mature agarase is highly expressed extracellularly in Escherichia coli BL21 (DE3) cells [Long 2010]
Purification in Agarivorans sp.: Ni-NTA column chromatography [Long 2010]
Natural substrates and products in Bacillus sp. (in: Bacteria): agarose + H2O -> neoagarobiose + neoagarohexaose + neoagarotetraose (product: neoagarobiose is the main product) [Li 2014]
Substrates and products in Bacillus sp. (in: Bacteria): neoagarohexaitol + H2O -> ? (the enzyme the cleaves the beta-1,4 linkage near a sugar alcohol in neoagarohexaitol) [Li 2014]; neoagarohexaose + H2O -> neoagarotetraose + neoagarobiose [Li 2014]
Metals and ions in Bacillus sp. (in: Bacteria): Ca2+ (150% activity at 2 mM) [Li 2014]; K+ (250% activity at 2 mM) [Li 2014]; Mg2+ (125% activity at 2 mM) [Li 2014]; Na+ (375% activity at 2 mM) [Li 2014]; Sr2+ (400% activity at 2 mM) [Li 2014]
Inhibitors (-) in Bacillus sp. (in: Bacteria): Ba2+ (50% residual activity at 2 mM) [Li 2014]; Co2+ (complete inhibition at 2mM) [Li 2014]; Cu2+ (complete inhibition at 2mM) [Li 2014]; EDTA (complete inhibition at 2mM) [Li 2014]; Fe2+ (complete inhibition at 2mM) [Li 2014]; Mn2+ (complete inhibition at 2mM) [Li 2014]; Zn2+ (complete inhibition at 2mM) [Li 2014]
IC50 in Bacillus sp. (in: Bacteria): 2 mM for Ba2+ (at pH 6.5 and 70°C) [Li 2014]
Localisation in Bacillus sp. (in: Bacteria): extracellular [Li 2014]
Subunits in Bacillus sp. (in: Bacteria): x * 58000, SDS-PAGE [Li 2014]
Molecular weight in Bacillus sp. (in: Bacteria): 58000 Da (x * 58000, SDS-PAGE) [Li 2014]
pH optimum in Bacillus sp. (in: Bacteria): 6.4 [Li 2014]
Temperature optimum in Bacillus sp. (in: Bacteria): 70 °C [Li 2014]
Temperature range in Bacillus sp. (in: Bacteria): 50-80 °C (the enzyme activity consistently increases from 55°C to 70°C with optimum activity at 70°C, and an obvious decrease is observed when the agarase is incubated at temperatures above 80°C) [Li 2014]
pH stability in Bacillus sp. (in: Bacteria): 5-8 (more than 60% of the residual activity is retained in the pH range of 5.8-8.0) [Li 2014]
Thermal stability in Bacillus sp. (in: Bacteria): 80 °C (more than 50% activity is retained at 80°C for 15 min) [Li 2014]
Purification in Bacillus sp. (in: Bacteria): ammonium sulfate precipitation, Q-Sepharose column chromatography and Sephacryl S-200 gel filtration [Li 2014]
Natural substrates and products in Catenovulum agarivorans: agarose + H2O -> neoagarotetraose + neoagarohexaose + neoagarooctaose + neoagarodecaose (product: neoagarotetraose and neoagarohexaose are the main products) [Cui 2014]
Metals and ions in Catenovulum agarivorans: Ca2+ (113% activity at 1 mM) [Cui 2014]; K+ (122% activity at 1 mM) [Cui 2014]; Na+ (122% activity at 1 mM) [Cui 2014]
Inhibitors (-) in Catenovulum agarivorans: Cu2+ (34% residual activity at 1 mM) [Cui 2014]; EDTA (81% residual activity at 1 mM) [Cui 2014]; Fe3+ (14% residual activity at 1 mM) [Cui 2014]; Mg2+ (88% residual activity at 1 mM) [Cui 2014]; Mn2+ (28% residual activity at 1 mM) [Cui 2014]; urea and SDS do not have obvious effects on the activity [Cui 2014]; Ni2+ (1% residual activity at 10 mM) [Cui 2014]
Localisation in Catenovulum agarivorans: extracellular [Cui 2014]
Subunits in Catenovulum agarivorans: x * 40000, SDS-PAGE [Cui 2014]; x * 46900, calculated from amino acid sequence [Cui 2014]
Molecular weight in Catenovulum agarivorans: 40000 Da (x * 40000, SDS-PAGE) [Cui 2014]; 46900 Da (x * 46900, calculated from amino acid sequence) [Cui 2014]
pH optimum in Catenovulum agarivorans: 6 [Cui 2014]
Temperature optimum in Catenovulum agarivorans: 60 °C [Cui 2014]
pH stability in Catenovulum agarivorans: 4-9 (the enzyme retains more than 80% of activity after incubation at a wide range of 4.09.0 for 12 h at 4°C) [Cui 2014]
Thermal stability in Catenovulum agarivorans: 50-80 °C (the enzyme retains more than 80% agarolytic activity after being kept in 50°C for 1 h, 13% residual activity after incubation in 80°C for 1 h, and 12% residual activity if boiled for 5 min) [Cui 2014]
Cloning in Catenovulum agarivorans: expressed in Escherichia coli BL21(DE3) cells [Cui 2014]
Natural substrates and products in Rhodococcus sp.: agarose + H2O -> ? (product: the enzyme mainly produces trisaccharide, as well as a small amount of disaccharides, tetrose, pentasaccharide, and hexose) [Feng 2013a]
Metals and ions in Rhodococcus sp.: no influence of the agarose in the presence of Na+, K+ or Ca2+ [Feng 2013a]
Inhibitors (-) in Rhodococcus sp.: Ag+ (15% residual activity at 1 mM) [Feng 2013a]; Ba2+ (16% residual activity at 1 mM) [Feng 2013a]; EDTA (77% residual activity at 1 mM) [Feng 2013a]; Fe2+ (53% residual activity at 1 mM) [Feng 2013a]; Fe3+ (15% residual activity at 1 mM) [Feng 2013a]; Mg2+ (46% residual activity at 1 mM) [Feng 2013a]; Pb2+ (7% residual activity at 1 mM) [Feng 2013a]; SDS (54% residual activity at 1 mM) [Feng 2013a]; Sn2+ (30% residual activity at 1 mM) [Feng 2013a]; Zn2+ (23% residual activity at 1 mM) [Feng 2013a]
Localisation in Rhodococcus sp.: extracellular [Feng 2013a]
Subunits in Rhodococcus sp.: x * 54000, SDS-PAGE [Feng 2013a]
Molecular weight in Rhodococcus sp.: 54000 Da (x * 54000, SDS-PAGE) [Feng 2013a]
pH optimum in Rhodococcus sp.: 6 [Feng 2013a]
Temperature optimum in Rhodococcus sp.: 40 °C [Feng 2013a]
Temperature range in Rhodococcus sp.: 10-60 °C (about 30% activity at 10°C, about 40% activity at 20°C, about 70% activity at 30°C, 100% activity at 40°C, about 50% activity at 50°C, about 20% activity at 60°C) [Feng 2013a]
pH stability in Rhodococcus sp.: 5-8 (the enzyme is stable in the pH range from pH 5.0 to 8.0 with more than 87% of the residual activity retained after 30 min) [Feng 2013a]
Thermal stability in Rhodococcus sp.: 10-40 °C (the activity of agarase is stable at a low temperature and retains more than 90% of its activity up to a temperature of 40°C, after 30 min incubation) [Feng 2013a]
Natural substrates and products in Rhodococcus sp. Q5: agar + H2O -> neoagarotriose + ? [Feng 2013b]
Metals and ions in Rhodococcus sp. Q5: no significant activation or inhibition of the enzyme is observed in the presence of Na+, K+ or Ca2+ [Feng 2013b]
Inhibitors (-) in Rhodococcus sp. Q5: Ag+ (15% residual activity at 1 mM) [Feng 2013b]; Ba2+ (16% residual activity at 1 mM) [Feng 2013b]; EDTA (77% residual activity at 1 mM) [Feng 2013b]; Fe2+ (53% residual activity at 1 mM) [Feng 2013b]; Fe3+ (15% residual activity at 1 mM) [Feng 2013b]; Mg2+ (46% residual activity at 1 mM) [Feng 2013b]; Pb2+ (7% residual activity at 1 mM) [Feng 2013b]; SDS (54% residual activity at 1 mM) [Feng 2013b]; Sn2+ (30% residual activity at 1 mM) [Feng 2013b]; Zn2+ (23% residual activity at 1 mM) [Feng 2013b]
Localisation in Rhodococcus sp. Q5: extracellular [Feng 2013b]
Subunits in Rhodococcus sp. Q5: x * 54000, SDS-PAGE [Feng 2013b]
pH optimum in Rhodococcus sp. Q5: 6 [Feng 2013b]
pH range in Rhodococcus sp. Q5: 5-7 (more than 50% activity between pH 5.0 and 7.0) [Feng 2013b]
Temperature optimum in Rhodococcus sp. Q5: 40 °C [Feng 2013b]
Temperature range in Rhodococcus sp. Q5: 20-50 °C (about 45% activity 20°C, about 70% activity 30°C, 100% activity 40°C, about 45% activity 50°C) [Feng 2013b]
pH stability in Rhodococcus sp. Q5: 5-8 (the enzyme is stable for 30 min in the pH range from pH 5.0 to 8.0, and more than 87% of the residual activity is retained) [Feng 2013b]
Thermal stability in Rhodococcus sp. Q5: 10-40 °C (more than 90% activity is retained after 30 min at 10-40°C) [Feng 2013b]
Purification in Rhodococcus sp. Q5: partial purification by ammonium sulfate precipitation [Feng 2013b]
Substrates and products in Pseudoalteromonas sp. NJ21: agar + H2O -> neoagarobiose + ? [Li 2015]
Metals and ions in Pseudoalteromonas sp. NJ21: K+ (about 155% activity at 2 mM) [Li 2015]; Mg2+ (about 118% activity at 2 mM) [Li 2015]; Mn2+ (about 122% activity at 2 mM) [Li 2015]; not influenced by Sr2+ and Co2+ [Li 2015]
Inhibitors (-) in Pseudoalteromonas sp. NJ21: Ca2+ (about 90% residual activity at 2 mM) [Li 2015]; Cd2+ (about 85% residual activity at 2 mM) [Li 2015]; Cu2+ (about 40% residual activity at 2 mM) [Li 2015]; EDTA (about 22% residual activity at 2 mM) [Li 2015]; Fe2+ (about 68% residual activity at 2 mM) [Li 2015]
Localisation in Pseudoalteromonas sp. NJ21: extracellular [Li 2015]
Subunits in Pseudoalteromonas sp. NJ21: x * 80000, SDS-PAGE [Li 2015]
pH optimum in Pseudoalteromonas sp. NJ21: 8 [Li 2015]
Temperature optimum in Pseudoalteromonas sp. NJ21: 30 °C [Li 2015]
Temperature range in Pseudoalteromonas sp. NJ21: 10-30 °C (the enzyme maintains 85% of the maximum activity at 10°C) [Li 2015]
pH stability in Pseudoalteromonas sp. NJ21: 6.5-8.5 (the enzyme is stable (more than 70% relative activity) in buffers with a pH range of 6.5-8.5) [Li 2015]
Thermal stability in Pseudoalteromonas sp. NJ21: 10-50 °C (up to 80% thermostability of the enzyme is retained at 10°C and 30 °C for 180 min. When the temperature is increased to 50°C for 30 min, the enzyme relative activity is decreased to 10-20%. Nevertheless, the enzyme is fairly stable (almost 70% relative activity) at 40°C for 30 min) [Li 2015]
Purification in Pseudoalteromonas sp. NJ21: ammonium sulfate precipitation, Q-Sepharose column chromatography, and Sephacryl S-200 gel filtration [Li 2015]
Natural substrates and products in Thalassotalea agarivorans: agar + H2O -> neoagarobiose + neoagarotetraose + neoagarohexaose (100% activity towards biological agar. The relative activities to agarose for electrophoresis, edible agar and low-melting agar are 75.9, 70.9 and 49.3%, respectively; product: neoagarobiose is the main product) [Liang 2014]
Substrates and products in Thalassotalea agarivorans: does not hydrolyze lambda-carrageenan, kappa-carrageenan and, iota-carrageenan [Liang 2014]
Localisation in Thalassotalea agarivorans: extracellular [Liang 2014]
Subunits in Thalassotalea agarivorans: x * 90000, SDS-PAGE [Liang 2014]; x * 87613, calculated from amino acid sequence [Liang 2014]
Molecular weight in Thalassotalea agarivorans: 87613 Da (x * 87613, calculated from amino acid sequence) [Liang 2014]; 90000 Da (x * 90000, SDS-PAGE) [Liang 2014]
pH optimum in Thalassotalea agarivorans: 7.4 [Liang 2014]
pH range in Thalassotalea agarivorans: 6-10 (the relative activities at pH 7.0 and 8.0 are 91.2 and 89.7%, respectively. At pH 9.0, the relative activity falls to 38.7%. No detectable activity is observed at pH 6.0 and 10.0) [Liang 2014]
Temperature optimum in Thalassotalea agarivorans: 40 °C [Liang 2014]
Temperature range in Thalassotalea agarivorans: 40-50 °C (optimal temperature is at 40°C, while activity is dramatically dropped to 28% at 45°C and completely lost at 50°C) [Liang 2014]
pI in Thalassotalea agarivorans: 5.1 (calculated from amino acid sequence) [Liang 2014]
Thermal stability in Thalassotalea agarivorans: 30-40 °C (the residual activity is above 79% at 30 and 35°C. The half-life is 56 min at 40°C) [Liang 2014]
Stability in Thalassotalea agarivorans: the enzyme remains stable in the presence of 50-200 mM NaCl (more than 80% activity) [Liang 2014]
Cloning in Thalassotalea agarivorans: expressed in Escherichia coli BL21(DE3) cells [Liang 2014]
Purification in Thalassotalea agarivorans: Ni-NTA column chromatography, and gel filtration [Liang 2014]
Substrates and products in Cellvibrio sp.: agarose + H2O -> neoagarobiose + neoagarotetraose + neoagarohexaose (the enzyme cleaves the beta-1,4-linkage in agarose to produce neoagarooligosaccharides mainly composed of neoagarobiose, neoagarotetraose, and neoagarohexaose; product: main products) [Rhee 2010]; the purified enzyme fails to hydrolyze carboxymethylcellulose, dextran, soluble starch, pectin, and polygalacturonic acid [Rhee 2010]
Specific activity in Cellvibrio sp.: 0.7 µmol/min/mg (enzyme from culture fluid, at pH 7.0 and 35°C) [Rhee 2010]; 84.2 µmol/min/mg (after 120.2fold purification, at pH 7.0 and 35°C) [Rhee 2010]
Localisation in Cellvibrio sp.: extracellular [Rhee 2010]
Subunits in Cellvibrio sp.: x * 70000, SDS-PAGE [Rhee 2010]
Molecular weight in Cellvibrio sp.: 70000 Da (x * 70000, SDS-PAGE) [Rhee 2010]
pH optimum in Cellvibrio sp.: 7 [Rhee 2010]
pH range in Cellvibrio sp.: 5.5-7.5 (more than 90% activity between pH 5.5 and pH 7.6) [Rhee 2010]
Temperature optimum in Cellvibrio sp.: 35 °C [Rhee 2010]
Temperature range in Cellvibrio sp.: 40-50 °C (more than 90% activity between 40°C and 50°C) [Rhee 2010]
Purification in Cellvibrio sp.: ammonium sulfate precipitation, Toyopearl QAE-550C column chromatography, Toyopearl HW-55F column chromatography, and MonoQ column chromatography [Rhee 2010]
Natural substrates and products in Pseudoalteromonas hodoensis: agarose + H2O -> neoagarotetraose + neoagarohexaose + neoagarooctaose (product: neoagarotetraose and neoagarohexaose are main products, while neoagarooctaose is a minor product) [Chi 2014a]
Substrates and products in Pseudoalteromonas hodoensis: 4-nitrophenyl alpha-D-galactopyranoside + H2O -> 4-nitrophenol + alpha-D-galactopyranose (negligible activity) [Chi 2014a]; 4-nitrophenyl beta-D-galactopyranoside + H2O -> 4-nitrophenol + beta-D-galactopyranose (strong hydrolytic activity) [Chi 2014a]
Localisation in Pseudoalteromonas hodoensis: extracellular [Chi 2014a]
Subunits in Pseudoalteromonas hodoensis: x * 35000, SDS-PAGE [Chi 2014a]
Molecular weight in Pseudoalteromonas hodoensis: 35000 Da (x * 35000, SDS-PAGE) [Chi 2014a]
pH optimum in Pseudoalteromonas hodoensis: 7 (at 45°C) [Chi 2014a]
pH range in Pseudoalteromonas hodoensis: 8-10 (above 90% activity is obtained at pH 8.0 and 9.0. Less than 60% of the maximum activity is detected at pH 10.0) [Chi 2014a]
Temperature optimum in Pseudoalteromonas hodoensis: 45 °C [Chi 2014a]
Temperature range in Pseudoalteromonas hodoensis: 40-60 °C (approximately 90 and 60% of the maximum activity is detected at 50 and 40 °C, respectively, but drastic reduction of activity (50%) is observed at 60°C) [Chi 2014a]
Purification in Pseudoalteromonas hodoensis: ammonium sulfate precipitation, Resource Q column chromatography, and Superdex 200 gel filtration [Chi 2014a]
Natural substrates and products in Pseudoalteromonas sp. JYBCL 1: agarose + H2O -> neoagarohexaose + neoagarotetraose + neoagarobiose [Jung 2012b]
Localisation in Pseudoalteromonas sp. JYBCL 1: extracellular [Jung 2012b]
Source tissue in Pseudoalteromonas sp. JYBCL 1: culture condition:D-galactose-grown cell [Jung 2012b]; culture condition:D-xylose-grown cell [Jung 2012b]; culture condition:dextrose-grown cell [Jung 2012b]; culture condition:mannose-grown cell [Jung 2012b]
pH optimum in Pseudoalteromonas sp. JYBCL 1: 6 [Jung 2012b]
pH range in Pseudoalteromonas sp. JYBCL 1: 5-9 (about 30% activity at pH 5.0, 100% activity at pH 6.0, about 60% activity at pH 7.0, about 45% activity at pH 8.0, about 40% activity at pH 9.0) [Jung 2012b]
Temperature optimum in Pseudoalteromonas sp. JYBCL 1: 40 °C [Jung 2012b]
Temperature range in Pseudoalteromonas sp. JYBCL 1: 20-50 °C (about 70% activity at 20°C, about 85% activity at 30°C, 100% activity at 40°C, about 15% activity at 50°C) [Jung 2012b]
Substrates and products in Bacillus subtilis: agarose + H2O -> neoagarohexaose + neoagarotetraose [Li 2019]; Gracilaria lemaneiformis + H2O -> neoagarohexaose + neoagarotetraose [Li 2019]
Localisation in Bacillus subtilis: extracellular [Li 2019]
Subunits in Bacillus subtilis: x * 85000, SDS-PAGE [Li 2019]
pH optimum in Bacillus subtilis: 7 [Li 2019]
Temperature optimum in Bacillus subtilis: 50 °C [Li 2019]
Thermal stability in Bacillus subtilis: 40-80 °C (91.9% and 84.5% of activity are retained after pre-incubation at 40°C and 50°C for 2 h, respectively. 62.5% of the enzyme activity is lost after pre-incubation at 60°C for 2 h, and the enzyme activity is completely lost after pre-incubation at 70°C and 80°C) [Li 2019]
Cloning in Bacillus subtilis: expressed in Escherichia coli BL21(DE3) cells [Li 2019]
Substrates and products in Zobellia galactanivorans: agarose + H2O -> ? (beta-agarase hydrolyzes beta-1,4-linkages of agarose) [Seok 2010]
Localisation in Zobellia galactanivorans: extracellular [Seok 2010]
Post-translational modification in Zobellia galactanivorans: glycoprotein (the enzyme shows about 15% N-linked glycosylation) [Seok 2010]
Subunits in Zobellia galactanivorans: x * 53000, SDS-PAGE [Seok 2010]
Molecular weight in Zobellia galactanivorans: 53000 Da (x * 53000, SDS-PAGE) [Seok 2010]
Cloning in Zobellia galactanivorans: expressed in Pichia pastoris strain GS115 [Seok 2010]
Substrates and products in Vibrio sp. S4: agarose + H2O -> neoagarotetraose + neoagarohexaose [Lee 2015]
Expression in Vibrio sp. S4: up-regulated (enzyme expression is induced by agar) [Lee 2015]
Localisation in Vibrio sp. S4: extracellular [Lee 2015]
pH optimum in Vibrio sp. S4: 7 [Lee 2015]
pH range in Vibrio sp. S4: 6-10 (about 65% activity at pH 6.0, 100% activity at pH 7.0, about 90% activity at pH 8.0, about 55% activity at pH 9.0, about 30% activity at pH 10.0) [Lee 2015]
Temperature optimum in Vibrio sp. S4: 45 °C [Lee 2015]
Temperature range in Vibrio sp. S4: 37-50 °C (the enzyme exhibits about 80%, 98.6% and 87.6% at 37°C, 40°C and 50°C, respectively) [Lee 2015]
Natural substrates and products in Alteromonas sp. GNUM-1: agarose + H2O -> neoagarotetraose + neoagarohexaose + ? (product: main products) [Chi 2014b]; neoagarotetraose + H2O -> neoagarobiose [Chi 2014b]
Substrates and products in Alteromonas sp. GNUM-1: 4-nitrophenyl beta-D-galactopyranoside + H2O -> 4-nitrophenol + beta-D-galactopyranose [Chi 2014b]; the enzyme does not hydrolyze 4-nitrophenyl alpha-D-galactopyranoside [Chi 2014b]
Natural substrates and products in uncultured bacterium: agarose + H2O -> ? [Song 2015]
Localisation in uncultured bacterium: extracellular [Song 2015]
Subunits in uncultured bacterium: x * 75000, SDS-PAGE [Song 2015]
Molecular weight in uncultured bacterium: 75000 Da (x * 75000, SDS-PAGE) [Song 2015]

Enzyme: EC 3.2.1.B1: extracellular agarase.
Protein in Microbulbifer sp.: studied in [Jonnadula 2011]
Protein in Microbulbifer sp. Q7: studied in [Su 2017]
Names used in Microbulbifer sp. Q7: AgaB [Su 2017]; beta-agarase [Su 2017]
Protein in Microbulbifer sp. BN3: studied in [Li 2018]
Names used in Microbulbifer sp. BN3: beta-agarase [Li 2018]
Protein in Agarivorans sp.: agaA (C9WIW7) [Long 2010]
Names used in Agarivorans sp.: AgaA [Long 2010]; beta-agarase [Long 2010]
Protein in Bacillus sp. (in: Bacteria): studied in [Li 2014]
Protein in Catenovulum agarivorans: T1WFD0 [Cui 2014]
Names used in Catenovulum agarivorans: beta-agarase [Cui 2014]; YM01-3 [Cui 2014]
Protein in Rhodococcus sp.: studied in [Feng 2013a]
Names used in Rhodococcus sp.: AgaA [Feng 2013a]; beta-agarase [Feng 2013a]
Protein in Rhodococcus sp. Q5: studied in [Feng 2013b]
Protein in Pseudoalteromonas sp. NJ21: studied in [Li 2015]
Names used in Pseudoalteromonas sp. NJ21: Aga21 [Li 2015]; extracellular beta-agarase [Li 2015]
Protein in Thalassotalea agarivorans: agaB1 (U3GSN9) [Liang 2014]
Names used in Thalassotalea agarivorans: AgaB1 [Liang 2014]
Protein in Cellvibrio sp.: studied in [Rhee 2010]
Names used in Cellvibrio sp.: extracellular beta-agarase [Rhee 2010]
Protein in Pseudoalteromonas hodoensis: DSM25967T [Chi 2014a]
Names used in Pseudoalteromonas hodoensis: AgaA7 [Chi 2014a]
Protein in Pseudoalteromonas sp. JYBCL 1: studied in [Jung 2012b]
Names used in Pseudoalteromonas sp. JYBCL 1: extracellular beta-agarase [Jung 2012b]
Protein in Bacillus subtilis: studied in [Li 2019]
Names used in Bacillus subtilis: agaM1 [Li 2019]
Protein in Zobellia galactanivorans: studied in [Seok 2010]
Names used in Zobellia galactanivorans: AgaB [Seok 2010]; beta-agarase [Seok 2010]
Protein in Vibrio sp. S4: studied in [Lee 2015]
Protein in Alteromonas sp. GNUM-1: agaG1 (U3PAU3) (KCTC23886) [Chi 2014b]
Protein in uncultured bacterium: strains ZP01, ZP02, ZP03, ZP05, ZP06, ZP08, and ZP09 [Song 2015]

References:
[Long 2010] Long, M.; Yu, Z.; Xu, X. A novel beta-agarase with high pH stability from marine Agarivorans sp. LQ48 (2010), Mar. Biotechnol., 12, 62-69.
[Jonnadula 2011] Jonnadula, R.; Ghadi, S. Purification and characterization of beta-agarase from seaweed decomposing bacterium Microbulbifer sp. strain CMC-5 (2011), Biotechnol. Bioprocess Eng., 16, 513-519.
[Rhee 2010] Rhee, Y.J.; Han, C.R.; Kim, W.C.; Jun, D.Y.; Rhee, I.K.; Kim, Y.H. Isolation of a novel freshwater agarolytic Cellvibrio sp. KY-YJ-3 and characterization of its extracellular beta-agarase (2010), J. Microbiol. Biotechnol., 20, 1378-1385.
[Seok 2010] Seok, J.; Park, H.; Lee, S.; Nam, S.; Jeon, S.; Kim, J.; Kim, Y. High-level secretory expression of recombinant beta-agarase from Zobellia galactanivorans in Pichia pastoris (2010), Korean J. Microbiol. Biotechnol., 38, 40-45.
[Chi 2014a] Chi, W.J.; Park, J.S.; Kang, D.K.; Hong, S.K. Production and characterization of a novel thermostable extracellular agarase from Pseudoalteromonas hodoensis newly isolated from the West Sea of South Korea (2014), Appl. Biochem. Biotechnol., 173, 1703-1716.
[Chi 2014b] Chi, W.J.; Park, d.a..Y.; Seo, Y.B.; Chang, Y.K.; Lee, S.Y.; Hong, S.K. Cloning, expression, and biochemical characterization of a novel GH16 beta-agarase AgaG1 from Alteromonas sp. GNUM-1 (2014), Appl. Microbiol. Biotechnol., 98, 4545-4555.
[Feng 2013a] Feng, Z.; Li, M. Purification and characterization of agarase from Rhodococcus sp. Q5, a novel agarolytic bacterium isolated from printing and dyeing wastewater (2013), Aquaculture, 372-375, 74-79.
[Song 2015] Song, T.; Zhang, W.; Wei, C.; Jiang, T.; Xu, H.; Cao, Y.; Cao, Y.; Qiao, D. Isolation and characterization of agar-degrading endophytic bacteria from plants (2015), Curr. Microbiol., 70, 275-281.
[Liang 2014] Liang, S.; Chen, Y.; Chen, Y.; Chiu, S.; Liaw, L. Characterization and overexpression of a novel beta-agarase from Thalassomonas agarivorans (2014), J. Appl. Microbiol., 116, 563-572.
[Li 2014] Li, J.; Sha, Y.; Seswita-Zilda, D.; Hu, Q.; He, P. Purification and characterization of thermostable agarase from Bacillus sp. BI-3, a thermophilic bacterium isolated from hot spring (2014), J. Microbiol. Biotechnol., 24, 19-25.
[Cui 2014] Cui, F.; Dong, S.; Shi, X.; Zhao, X.; Zhang, X.H. Overexpression and characterization of a novel thermostable beta-agarase YM01-3, from marine bacterium Catenovulum agarivorans YM01(T) (2014), Mar. Drugs, 12, 2731-2747.
[Su 2017] Su, Q.; Jin, T.; Yu, Y.; Yang, M.; Mou, H.; Li, L. Extracellular expression of a novel beta-agarase from Microbulbifer sp. Q7, isolated from the gut of sea cucumber (2017), AMB Express, 7, 220 .
[Feng 2013b] Feng, Z.; Li., M Purification and characterization of agarase from Rhodococcus sp. Q5, a novel agarolytic bacterium isolated from printing and dyeing wastewater (2013), Aquaculture, 372-375, 74-79 .
[Jung 2012b] Jung, C.; Kwon, H.; Park, C.; Lee, J. Optimization of Pseudoalteromonas sp. JYBCL 1 culture conditions, medium composition and extracellular beta-agarase activity (2012), Biotechnol. Bioprocess Eng., 5, 937-945 .
[Li 2015] Li, J.; Hu, Q.; Li, Y.; Xu, Y. Purification and characterization of cold-adapted beta-agarase from an antarctic psychrophilic strain (2015), Braz. J. Microbiol., 46, 683-690 .
[Li 2018] Li, R.K.; Chen, Z.; Ying, X.J.; Ng, T.B.; Ye, X.Y. A novel GH16 beta-agarase isolated from a marine bacterium, Microbulbifer sp. BN3 and its characterization and high-level expression in Pichia pastoris (2018), Int. J. Biol. Macromol., 119, 1164-1170 .
[Li 2019] Li, L.; Qu, W.; Jin, M.; Di, W.; Zeng, R. Extracellular expression of agarase rAgaM1 in Bacillus subtilis and its ability for neoagaro-oligosaccharide production (2019), J. Basic Microbiol., 59, 359-367 .
[Lee 2015] Lee, C.; Chi, W.; Bae, C.; Hong, S. Identification of a new agar-hydrolyzing bacterium Vibrio sp. S4 from the seawater of Jeju Island and the biochemical characterization of thermostable agarose (2015), Korean J. Microbiol. Biotechnol., 43, 314-321 .